One subsystem of OptFlux repository model iCyc792, a genome-scale metabolic model of an organism that the file does not name: 1 reaction and 1 gene.
The model file names no subsystems; reactions are grouped by the subsystem or pathway that their identifiers have in BiGG, VMH, KEGG or MetaCyc, so a group may be only a fragment of its pathway.

reaction | equation | compartment | EC | gene rule | PMID
L-aspartate oxidase | L-Aspartate + Fumarate → H+ + Succinate + Iminoaspartate | cytosol | 1.4.3.16 | PCC7424_0392 | -

Subsystem: NAD de novo biosynthesis IV (anaerobic)